Target: hsa-miR-140
Organism: Homo sapiens
Identifier: MIMAT0000431

Regulation collected from pathway and interaction resources:
- SOX9 (Transcription factor SOX-9) induces transcription of hsa-miR-140 [ExTRI, NTNU.Curated, TransmiR; PMID 22547066, 21872590, 22064487]
- ESR1 (Estrogen receptor) activates (majority of sources) or inhibits hsa-miR-140 [ExTRI, TransmiR; PMID 23060440]
- NFE2L2 (Nuclear factor erythroid 2-related factor 2) induces transcription of hsa-miR-140 [TransmiR; PMID 26300493]
- SMAD3 (SMAD family member 3) represses transcription of hsa-miR-140 [TransmiR; PMID 27895151]